csf3b (ZFIN:ZDB-GENE-141212-221)
GO-CAM causal activity model. Organism: Danio rerio.

Annotated activities:
- csf3b acts causally upstream of or within hematopoietic stem cell differentiation [PMID 24128862]
- csf3b acts causally upstream of or within myeloid cell development [PMID 24128862]
- csf3b acts causally upstream of or within macrophage differentiation [PMID 24128862]
- csf3b acts causally upstream of or within neutrophil chemotaxis [PMID 24890728]
- csf3b acts causally upstream of or within myeloid cell differentiation [PMID 24128862]
- csf3b acts causally upstream of or within neutrophil differentiation [PMID 24128862]
- csf3b acts causally upstream of or within hematopoietic stem cell proliferation [PMID 24128862]